CYP4F2 (cytochrome P450, family 4, subfamily F, polypeptide 2)
Signalling relations curated in SPIKE. Organism: Homo sapiens.

Interacts with: NCK1 [PMID 17474147]; FYN [PMID 17474147]; SRC [PMID 17474147]; ABL1 [PMID 17474147]